Pathway figure: Signaling pathway of MerTK-mediated inflammation resolution
Paper: TAM receptors and their ligand-mediated activation: Role in atherosclerosis. Bishuang Cai, et al. Int Rev Cell Mol Biol. ;357:21-33. PMC7971185, F1
Possible Homo sapiens genes, matched automatically to the figure's text: GAS6, MERTK, MAPK3, MAPK1, ATP2A2, CAMK2B, ALOX5

Caption: The signaling pathway of MerTK-mediated inflammation resolution. MerTK activation by Gas6, protein S, or apoptotic cells activates ERK, which is followed by the induction of SERCA2 expression. The decrease in the concentration of intracellular Ca2+ (Ca2+ i) caused by the increased SERCA abundance suppresses CaMKII activity, which then reduces the activities of the kinases p38 and MK2. The decrease in MK2 activity promotes the cytoplasmic localization of 5-LOX, leading to SPM production and inflammation resolution.
